Reaction: (9Z)-hexadecenoate (MNXM1107900) [side 1] + H(+) (MNXM1) [side 2] + ADP (MNXM40333) [side 2] + phosphate (MNXM9) [side 2] = (9Z)-hexadecenoate (MNXM1107900) [side 2] + ATP (MNXM3) [side 2] + H2O (WATER) [side 2]
Mass and charge balanced. Transport between compartments.
Compounds:
- (9Z)-hexadecenoate (MNXM1107900; chebi:32372), C16H29O2, charge -1, SMILES CCCCCC/C=C\CCCCCCCC(=O)[O-]
- H(+) (MNXM1; mnx:PROTON), H, charge 1, SMILES [H+]
- ADP (MNXM40333; chebi:456216), C10H12N5O10P2, charge -3, SMILES NC1=NC=NC2=C1N=CN2[C@@H]1O[C@H](COP(=O)([O-])OP(=O)([O-])[O-])[C@@H](O)[C@H]1O
- phosphate (MNXM9; chebi:43474), HO4P, charge -2, SMILES [H]OP(=O)([O-])[O-]
- ATP (MNXM3; chebi:30616), C10H12N5O13P3, charge -4, SMILES NC1=NC=NC2=C1N=CN2[C@@H]1O[C@H](COP(=O)([O-])OP(=O)([O-])OP(=O)([O-])[O-])[C@@H](O)[C@H]1O
- H2O (WATER; mnx:WATER), H2O, charge 0, SMILES [H]O[H]

The same reaction in each source database:
- BiGG: ADP C10H12N5O10P2 [cytosol] + H+ [cytosol] + Phosphate [cytosol] + Hexadecenoate (n-C16:1) [extracellular] = ATP C10H12N5O13P3 [cytosol] + H2O H2O [cytosol] + Hexadecenoate (n-C16:1) [cytosol]
- VMH: Water [cytosol] + ATP [cytosol] + Hexadecenoate (n-C16:1) [cytosol] => h [cytosol] + ADP [cytosol] + hydrogenphosphate [cytosol] + Hexadecenoate (n-C16:1) [extracellular]

Names: ATP-binding Cassette (ABC)
EC numbers: 3.A.1.211.1
Source identifiers: BiGG r1523, VMH r1523
MetaNetX MNXR105495
